Organism: Francisella tularensis subsp. novicida (strain ATCC 15482 / CCUG 33449 / U112)

Member: Glycogen synthase, gene glgA (FTN_0516), UniProt A0Q596, EC 2.4.1.21
  [(1->4)-alpha-D-glucosyl](n) + ADP-alpha-D-glucose = [(1->4)-alpha-D-glucosyl](n+1) + ADP + H(+) [RHEA:18189]
  Function: Synthesizes alpha-1,4-glucan chains using ADP-glucose.
  Evidence for the pathway: by sequence model
Member: 1,4-alpha-glucan branching enzyme GlgB, gene glgB (FTN_0513), UniProt A0Q593, EC 2.4.1.18
  Transfers a segment of a (1->4)-alpha-D-glucan chain to a primary hydroxy group in a similar glucan chain.
  Evidence for the pathway: by sequence model
Member: Glucose-1-phosphate adenylyltransferase, gene glgC (FTN_0515), UniProt A0Q595, EC 2.7.7.27
  alpha-D-glucose 1-phosphate + ATP + H(+) = ADP-alpha-D-glucose + diphosphate [RHEA:12120]
  Evidence for the pathway: by sequence model

Pathway: glycogen biosynthesis (glycan biosynthesis) in Francisella tularensis subsp. novicida (strain ATCC 15482 / CCUG 33449 / U112).
